Notch and Kras in pancreatic cancer
Notch and Kras in pancreatic cancer: at the crossroads of mutation, differentiation and signaling. Jean-Paul De La O, et al. Cell Cycle. ;8(12):1860-1864. PMC2719432, F1

Pancreatic ductal adenocarcinoma (PDAC) is thought to arise from preinvasive PanIN lesions (top) that have sustained mutational activation of the Kras pathway. Our work and that of our colleagues,, indicate that acinar cells can serve as the source of mouse PanINs and PDAC. We have further shown that activation of the Notch pathway, which is observed in human PanINs and PDAC, dramatically accelerates the Kras-driven conversion of acinar cells to PanINs. Intraductal pupillary mucinous neoplasms (IMPNs, bottom) are thought to represent an alternative precursor lesion to PDAC. As discussed in the text, IPMNs may arise from centroacinar or ductal cells following activation of the PI-3-kinase (PI3K) pathway. Interestingly, while most IPMNs have activating KRAS mutations, similar to PanINs and PDAC, a subset also harbors activating PIK3CA mutation that do not occur in PDAC. PIK3CA mutant lesions are therefore unlikely to give rise to the invasive tumors that are most fatal to patients.

Candidate Homo sapiens genes, from OCR of the figure and alias matching: PIK3CG, PIK3CD, NOTCH4, PIK3CB, PIK3R5, PIK3R3, NOTCH3, NOTCH1, KRAS, NOTCH2, PIK3CA, PIK3R4, PIK3R6
